MNXR107125: L-sorbose:NADP+ 5-oxidoreductase

Reaction: alpha-L-sorbopyranose + NADP(+) = H(+) + NADPH + 5-dehydro-D-fructose
Mass and charge balanced.
Compounds:
- alpha-L-sorbopyranose (MNXM1364097; chebi:10295), C6H12O6, charge 0, SMILES OC[C@@]1(O)OC[C@H](O)[C@@H](O)[C@@H]1O
- NADP(+) (MNXM5; chebi:58349), C21H25N7O17P3, charge -3, SMILES NC(=O)C1=CC=C[N+]([C@@H]2O[C@H](COP(=O)([O-])OP(=O)([O-])OC[C@H]3O[C@@H](N4C=NC5=C4N=CN=C5N)[C@H](OP(=O)([O-])[O-])[C@@H]3O)[C@@H](O)[C@H]2O)=C1
- H(+) (MNXM1; mnx:PROTON), H, charge 1, SMILES [H+]
- NADPH (MNXM738702; chebi:57783), C21H26N7O17P3, charge -4, SMILES NC(=O)C1=CN([C@@H]2O[C@H](COP(=O)([O-])OP(=O)([O-])OC[C@H]3O[C@@H](N4C=NC5=C4N=CN=C5N)[C@H](OP(=O)([O-])[O-])[C@@H]3O)[C@@H](O)[C@H]2O)C=CC1
- 5-dehydro-D-fructose (MNXM855; chebi:17011), C6H10O6, charge 0, SMILES O=C(CO)[C@@H](O)[C@H](O)C(=O)CO
EC numbers: 1.1.1.123 (sorbose 5-dehydrogenase (NADP(+)))

The same reaction in each source database:
- KEGG R01694 (L-sorbose:NADP+ 5-oxidoreductase): L-Sorbose + NADP+ <=> 5-Dehydro-D-fructose + NADPH + H+
- ModelSEED rxn01239 (L-Sorbose:NADP+ 5-oxidoreductase; 5-keto-D-fructose reductase; 5-ketofructose reductase; L-sorbose:NADP+ 5-oxidoreductase; R01694; reduced nicotinamide adenine dinucleotide phosphate-linked reductase; sorbose (nicotinamide adenine dinucleotide phosphate) dehydrogenase; sorbose 5-dehydrogenase (NADP+)): NADP + L-Sorbose = NADPH + H+ + 5-Dehydro-D-fructose
